MNXR196498: reaction in the MetaNetX namespace

Reaction: 2 an oxidized adrenodoxin (MNXM1195) + calcitriol (MNXM1370932) + H2O (WATER) = calcidiol (MNXM1371240) + 2 H(+) (MNXM1) + O2 (MNXM735438) + 2 a reduced  adrenodoxin (MNXM804)
Mass and charge balanced.

The same reaction in each source database:
- ModelSEED rxn46448: O2 + 2 H+ + Calcidiol + 2 Reduced-adrenal-ferredoxins = H2O + Calcitriol + 2 Oxidized-adrenal-ferredoxins
